MNXR134360: R06099

Reaction: beta-D-galactose (MNXM112) + Glucocerebroside (MNXM728861) = LacCer (MNXM732114) + H2O (WATER)
Not balanced or not checked.
Compounds:
- beta-D-galactose (MNXM112; chebi:27667), C6H12O6, charge 0, SMILES OC[C@H]1O[C@@H](O)[C@H](O)[C@@H](O)[C@H]1O
- Glucocerebroside (MNXM728861; seedM:cpd00878), C25H46NO8*, charge 0, SMILES [*]C(=O)N[C@@H](CO[C@@H]1O[C@H](CO)[C@@H](O)[C@H](O)[C@H]1O)[C@H](O)/C=C/CCCCCCCCCCCCC
- LacCer (MNXM732114; seedM:cpd00947), C31H56NO13*, charge 0, SMILES [*]C(=O)N[C@@H](CO[C@@H]1O[C@H](CO)[C@@H](O[C@@H]2O[C@H](CO)[C@H](O)[C@H](O)[C@H]2O)[C@H](O)[C@H]1O)[C@H](O)/C=C/CCCCCCCCCCCCC
- H2O (WATER; mnx:WATER), H2O, charge 0, SMILES [H]O[H]
EC numbers: 3.2.1.23 (beta-galactosidase)

The same reaction in each source database:
- ModelSEED rxn02409 (R06099; beta-D-Galactosyl-1,4-beta-D-glucosylceramide galactohydrolase): H2O + LacCer = beta D-Galactose + Glucocerebroside
